(hydroxymethyl)phosphonate/2-amino-1-hydroxyethylphosphonate dioxygenase
KEGG ortholog K05915
Symbol: phnZ1
EC: 1.13.11.89, 1.13.11.78

[Reactions catalysed]
  (2-Amino-1-hydroxyethyl)phosphonate + Oxygen <=> Glycine + Orthophosphate (R10722)
  Hydroxymethylphosphonate + Oxygen <=> Formate + Orthophosphate (R12451)

[Pathways]
  Phosphonate and phosphinate metabolism (map00440)
  Metabolic pathways (map01100)

[Functional classification]
  Enzymes > 1. Oxidoreductases > 1.13  Acting on single donors with incorporation of molecular oxygen (oxygenases) > 1.13.11  With incorporation of two atoms of oxygen > 1.13.11.78  2-amino-1-hydroxyethylphosphonate dioxygenase (glycine-forming)
  Enzymes > 1. Oxidoreductases > 1.13  Acting on single donors with incorporation of molecular oxygen (oxygenases) > 1.13.11  With incorporation of two atoms of oxygen > 1.13.11.89  (hydroxymethyl)phosphonate dioxygenase

[Cross-references]
  COG: COG4341

[References]
  Gama SR et al. An Oxidative Pathway for Microbial Utilization of Methylphosphonic Acid as a Phosphate Source. ACS Chem Biol 14:735-741 (2019) doi:10.1021/acschembio.9b00024
